# LIM homeobox protein 3/4
KEGG ortholog K09374
Symbol: LHX3_4

## Pathways
map04900 (map04900)

## Diseases
Growth hormone deficiency (H00254)
Combined pituitary hormone deficiency (H02036)

## Functional classification
KEGG Orthology (KO) > Brite Hierarchies > Protein families: genetic information processing > Transcription factors
Transcription factors > Eukaryotic type > Helix-turn-helix > Homeo domain LIM

## Genes in model organisms
Homo sapiens (human): LHX3, LHX4
Mus musculus (house mouse): Lhx3, Lhx4
Drosophila melanogaster (fruit fly): Lim3
Caenorhabditis elegans (nematode): ceh-14
Rattus norvegicus (rat): Lhx3, Lhx4
Danio rerio (zebrafish): lhx3, lhx4

## References
Mullen RD et al. Roles of the LHX3 and LHX4 LIM-homeodomain factors in pituitary development. Mol Cell Endocrinol 265-266:190-5 (2007) doi:10.1016/j.mce.2006.12.019
Tian G et al. Expression and function of the LIM homeobox containing genes Lhx3 and Lhx4 in the mouse placenta. Dev Dyn 237:1517-25 (2008) doi:10.1002/dvdy.21546
